MNXR158425: 3Beta-Hydroxysteroid-4Alpha-Carboxylate 3-Dehydrogenase (Decarboxylating)

Reaction: 4'-Carboxy-5'-Cholesta-8-En-3'-Ol (MNXM1092229) + NADP(+) (MNXM5) = CO2 (MNXM13) + NADPH (MNXM738702) + 5alpha-cholest-8-en-3-one (MNXM740536)
Not balanced or not checked.
Compounds:
- 4'-Carboxy-5'-Cholesta-8-En-3'-Ol (MNXM1092229; biggM:M00956)
- NADP(+) (MNXM5; chebi:58349), C21H25N7O17P3, charge -3, SMILES NC(=O)C1=CC=C[N+]([C@@H]2O[C@H](COP(=O)([O-])OP(=O)([O-])OC[C@H]3O[C@@H](N4C=NC5=C4N=CN=C5N)[C@H](OP(=O)([O-])[O-])[C@@H]3O)[C@@H](O)[C@H]2O)=C1
- CO2 (MNXM13; chebi:16526), CO2, charge 0, SMILES O=C=O
- NADPH (MNXM738702; chebi:57783), C21H26N7O17P3, charge -4, SMILES NC(=O)C1=CN([C@@H]2O[C@H](COP(=O)([O-])OP(=O)([O-])OC[C@H]3O[C@@H](N4C=NC5=C4N=CN=C5N)[C@H](OP(=O)([O-])[O-])[C@@H]3O)[C@@H](O)[C@H]2O)C=CC1
- 5alpha-cholest-8-en-3-one (MNXM740536; chebi:87056), C27H44O, charge 0, SMILES CC(C)CCC[C@@H](C)[C@H]1CC[C@H]2C3=C(CC[C@]12C)[C@@]1(C)CCC(=O)C[C@@H]1CC3

The same reaction in each source database:
- BiGG HMR_1551 (3Beta-Hydroxysteroid-4Alpha-Carboxylate 3-Dehydrogenase (Decarboxylating)): CO2 CO2 + H+ + Nicotinamide adenine dinucleotide phosphate - reduced + 5Alpha-Cholest-8-En-3-One = Nicotinamide adenine dinucleotide phosphate + 4'-Carboxy-5'-Cholesta-8-En-3'-Ol
